hsa-miR-149-3p
Homo sapiens, DIANA-TarBase

Experimentally supported targets (74):
AASDHPPT AHNAK ALDH1L2 ANKRD52 ARHGDIA B4GALT5 BEX1 CBX5 CD164 CEMIP CFL1 CKAP4 CLTA COL3A1 COL6A1 COL7A1 CPSF2 CRIM1 CSNK2B DAB2 DDX3X DHX15 EIF4EBP1 EIF5B EMP1
ENO1 FGFR1 FJX1 FLRT2 FSCN1 GPC1 HEATR1 HLA-A HLA-C HMGA1 HOXB7 HSP90AB1 IL24 ISCU LAMC1 LRP1 MAP4K4 MAZ MLEC MYH9 MYO10 NAV2 NUDT21 P4HB PFN1
PGK1 PLAT PRPF8 PRRC2A PSAP PSMF1 PYGB RANGAP1 RBM39 SDC4 SEPTIN5 SERPINE1 SERPINE2 SHMT2 SPRYD3 SPTBN1 SSU72 TAOK1 TIMP2 TOB2 WBP2 WDR1 ZNF473 ZYX
